Transport systems of one family in the Transporter Classification Database (Oxidoreduction-driven transporters).

The periplasmic nitrate reductase complex (NapABCDFGH). This system is believed to be energy coupled, either by H+ pumping or due to an involvement in the Q cycle. See family description and Brondijk et al. 2002.
  Example: NapABCDFGH of E. coli NapA, 828 aas NapB, 149 aas NapC, 200 aas NapD, 87 aas NapF, 164 aas NapG, 231 aas and 1 N-terminal TMS NapH, 287 aas and 5 TMSs
  Proteins: napA (P33937) - Periplasmic nitrate reductase - Escherichia coli (strain K12) - 1 TMS - Periplasm; napB (P0ABL3) - Periplasmic nitrate reductase, electron transfer subunit - Escherichia coli (strain K12) - 1 TMS - Periplasm; napC (P0ABL5) - Cytochrome c-type protein NapC - Escherichia coli (strain K12) - 1 TMS - Cell inner membrane / Single-pass membrane protein; napD (P0A9I5) - Chaperone NapD - Escherichia coli (strain K12); napF (P0AAL0) - Ferredoxin-type protein NapF - Escherichia coli (strain K12) - Cytoplasm; napG (P0AAL3) - Ferredoxin-type protein NapG - Escherichia coli (strain K12) - 1 TMS; napH (P33934) - Ferredoxin-type protein NapH - Escherichia coli (strain K12) - 5 TMS
  Structures: 2JSX, 2PQ4, 2NYA

Together, these records describe The Periplasmic Nitrate Reductase Complex (NAP) Complex Family (TC 3.D.11).